Reaction: 22-hydroxydocosanoate (MNXM6761) [side 1] = 22-hydroxydocosanoate (MNXM6761) [side 2]
Mass and charge balanced. Transport between compartments.
Compounds:
- 22-hydroxydocosanoate (MNXM6761; chebi:76304), C22H43O3, charge -1, SMILES O=C([O-])CCCCCCCCCCCCCCCCCCCCCO

The same reaction in each source database:
- BiGG: W-Hydroxydocosanoicacid [cytosol] = W-Hydroxydocosanoicacid [endoplasmic reticulum]
- VMH: w-hydroxydocosanoicacid [endoplasmic reticulum] => w-hydroxydocosanoicacid [cytosol]

Names: Transport of W-Hydroxydocosanoic Acid by Diffusion

Source identifiers: BiGG OMHDOCOSACTD, VMH OMHDOCOSACTD
MetaNetX MNXR160177
